N'-formylkynurenine
Sus scrofa, Comparative Toxicogenomics Database, MeSH C007772

Effects on cell and tissue processes:
- [deoxynivalenol affects regulation of metabolic process] which results in decreased abundance of N'-formylkynurenine, in Serum (PMID 35307453)
